MNXR183654: 1-butanol dehydrogenase (cytochrome c)

Reaction: butanal (MNXM1017) + 2 H(+) (MNXM1) + 2 Cytochromes-C-Reduced (MNXM537) = 2 an oxidized c-type cytochrome (MNXM230) + butan-1-ol (MNXM3230)
Mass and charge balanced.
EC numbers: 1.1.2.9 (1-butanol dehydrogenase (cytochrome c))

The same reaction in each source database:
- ModelSEED rxn40766: n-Butanol + 2 Cytochromes-C-Oxidized = 2 H+ + Butanal + 2 Cytochromes-C-Reduced
